LINC02392 (Homo sapiens): relations recorded in Comparative Toxicogenomics Database

LINC02392 is affected by S-(1,2-dichlorovinyl)-L-cysteine [PMID 35811015]; lipopolysaccharide [PMID 35811015].